photorespiration

Organism: Arabidopsis thaliana
Source: AraCyc 15.0

Identifier: PWY-181
Synonyms: C2 photorespiratory carbon oxidation cycle; PCO cycle
Pathway class: Photosynthesis
Linked pathways: glycolate -> glycolate and glyoxylate degradation II; hydrogen peroxide -> superoxide radicals degradation; 3-phospho-D-glycerate -> Calvin-Benson-Bassham cycle; D-ribulose-1,5-bisphosphate -> Calvin-Benson-Bassham cycle
Evidence: experimental
References: PMID 11154287, 11309139, 15980259

Summary:
General Information: Rubisco (ribulose bisphosphate carboxylase/oxygenase) is a bifunctional enzyme that catalyzes both the carboxylation and oxygenation of D-ribulose-1,5-bisphosphate (RuBP). The carboxylation process is generally known as CO2 fixation (Calvin-Benson-Bassham cycle) whereas the oxygenation process is known as photorespiration (this pathway). Oxygenation of RuBP leads to the production of one molecule of 3-phospho-D-glycerate and one of 2-phosphoglycolate. The two substrates (O2 and CO2) are competitive with regard to rubisco, so that an increase in CO2 concentration inhibits oxygenation and vice versa. Another important factor influencing the rate of oxygenation is temperature. Photorespiration is enhanced by high temperature. The reasons for this are twofold: (i) as temperatures increase the solubility of CO2 diminishes more rapidly than that of O2 and (ii) the specificity factor (Ω) of Rubisco (which represents a measure of the relative specificity of CO2 with O2) decreases with increasing temperatures between 7°C and 35°C.

Under conditions of low CO2 and high O2 concentrations, RuBP is oxidized to 3-phosphoglycerate and 2-phosphoglycolate. The latter cannot be used in the Calvin-Benson-Bassham cycle and, instead, is salvaged in the photorespiration pathway.

This salvage pathway involves three types of organelles: chloroplasts, peroxisomes and mitochondria. The main features of this pathway include: (i) the conversion of two-carbon molecule, 2-phosphoglycolate, into glycine; (ii) the decarboxylation of two glycines, which generates serine, CO2 and NH3; and (iii) the conversion of the three-carbon serine into 3-phosphoglycerate, which re-enters the CO2 fixation Calvin-Benson-Bassham cycle.

The first step of the pathway involves the dephosphorylation of 2-phosphoglycolate, which not only recycles Pi within the chloroplast but also prevents accumulation of 2-phosphoglycolate, a potent inhibitor of triose-P isomerase (EC 5.3.1.1). In its dephosphorylated form glycolate is exported to the cytoplasm where it is oxidized in the peroxisomes to glyoxylate. The hydrogen peroxide generated during this step is detoxified by catalases (see superoxide radicals degradation; [PMID 15012254]) in the peroxisome. Glyoxylate is then converted into glycine by two different enzymes: serine:glyoxylate aminotransferase (EC 2.6.1.45) and glutamate:glyoxylate aminotransferase (EC 2.6.1.4). The actual desired outcome is the conversion of glyoxylate into hydroxypyruvate, which is the other products of serine:glyoxylate aminotransferase (glyoxylate + L-serine <=> hydroxypyruvate + glycine). Glycine is in fact converted into serine in the mitochondrion by glycine decarboxylase where it is extremely abundant. Glycine decarboxylase has four different subunit (P, H, T and L), which catalyze the transfer of a methylene group from glycine to tetrahydropteroyl mono-L-glutamate with the concomitant release of NH3 and CO2, and production of NADH. [Note: NH3, which is an extremely valuable resource, is efficiently refixed by glutamine synthetase (EC 6.3.1.2) in the chloroplast. Moreover, the release of CO2 during the formation of serine decreases the overall efficiency of photosynthesis.] The methylene group is then transferred to another glycine molecule to form serine by a serine hydroxylmetyltransferase (EC 2.1.2.1). Back in the peroxisome, serine is used to convert glyoxylate into hydroxypyruvate via serine:glyoxylate aminotransferase (EC 2.6.1.45) as mentioned above. The last of the peroxisome steps consists in the reduction of hydroxypyruvate into D-glycerate by an NADH-dependent hydroxypyruvate reductase. Glycerate is then redirected to the chloroplast where it is phosphorylated to 3-phospho-D-glycerate and reenters the Calvin cycle.

The outcome of photorespiration is loss of CO2 and energy in photosynthetic cells. The biological function of photorespiration is not clear. One possibility is that photorespiration is necessary under conditions of high light intensity and low CO2 concentration (i.e. when stomata is closed under water stress) to dissipate excess ATP and reducing power from the photosynthesis light reactions, thus to prevent damage to the photosynthetic apparatus.

Reaction steps:
1. D-ribulose-1,5-bisphosphate + oxygen => 2-phosphoglycolate + 3-phospho-D-glycerate + 2 H+ (EC 1.13.11; RXN-961)
   enzyme: ribulose bisphosphate oxygenase, encoded by ATCG00490.1 + rbcS1B (AT5G38430.1), ATCG00490.1 + rbcS2B (AT5G38420.1), ATCG00490.1 + rbcS3B (AT5G38410.3), ATCG00490.1 + rbcS1A (AT1G67090.1); located in chloroplast; evidence: experimental, PMID 8310058
   enzyme: ribulose-bisphosphate carboxylase, encoded by rbcS2B (AT5G38420.1), rbcS1A (AT1G67090.1); evidence: computational
   enzyme: ATMG00280, encoded by ATMG00280.1; evidence: computational
2. H2O + 2-phosphoglycolate => glycolate + phosphate (EC 3.1.3.18; GPH-RXN)
   enzyme: phosphoglycolate phosphatase, encoded by AT2G33255.1, AT5G47760.1, AT5G36790.1; evidence: computational
   enzyme: phosphoglycolate phosphatase, gene not recorded; located in chloroplast; evidence: experimental
   enzyme: phosphoglycolate phosphatase, encoded by AT5G36700.1; evidence: computational, experimental, PMID 17478634
3. glycolate + oxygen => glyoxylate + hydrogen peroxide (EC 1.1.3.15; RXN-969)
   no enzyme is linked to this step in the database
4. glyoxylate + L-serine <=> hydroxypyruvate + glycine (EC 2.6.1.45; SERINE-GLYOXYLATE-AMINOTRANSFERASE-RXN)
   enzyme: serine:glyoxylate aminotransferase, encoded by AGT1 (AT2G13360.1); Km L-serine 1520 µM, glyoxylate 110 µM; located in peroxisome; evidence: experimental, PMID 11309139
5. H+ + hydroxypyruvate + NADH => NAD+ + D-glycerate (EC 1.1.1.29; GLYCERATE-DEHYDROGENASE-RXN)
   enzyme: glycerate dehydrogenase, encoded by AT1G01510.1; evidence: computational
   enzyme: hydroxypyruvate reductase, encoded by AT1G68010.2; located in peroxisome, chloroplast; evidence: experimental, PMID 9177031. Note: A cDNA encoding the hydroxypyruvate reductase (HPR) was isolated and found to be expressed exclusively in leaf peroxisomes of Arabidopsis thaliana, underlining its molecular function in photorespiration [PMID 9177031].
6. D-glycerate + ATP => H+ + 3-phospho-D-glycerate + ADP (EC 2.7.1.31; GLY3KIN-RXN)
   enzyme: glycerate kinase, encoded by AT1G80380.2; evidence: experimental, PMID 15980259
   enzyme: D-glycerate 3-kinase, encoded by AT1G80380.2; evidence: experimental, PMID 15980259
7. glycine + a tetrahydrofolate + NAD+ => a 5,10-methylenetetrahydrofolate + ammonium + CO2 + NADH (EC 1.4.1.27; GCVMULTI-RXN)
   enzyme: glycine decarboxylase, encoded by AT2G35370.1, AT2G35120.1; located in mitochondrion; evidence: author statement, PMID 3080433
   follows step 4
8. L-glutamate + glyoxylate <=> 2-oxoglutarate + glycine (EC 2.6.1.4; GLYCINE-AMINOTRANSFERASE-RXN)
   enzyme: glycine transaminase, encoded by AOAT2 (AT1G70580.1); Km L-glutamate 3320 µM, glyoxylate 140 µM; located in peroxisome; evidence: computational, experimental, PMID 12631323, 12529529
   enzyme: glycine transaminase, encoded by AOAT1 (AT1G23310.1); Km L-glutamate 1970 µM, glyoxylate 210 µM; located in peroxisome; evidence: experimental, PMID 12631323, 12529529
   enzyme: glyoxylate aminotransferase, encoded by AGT1 (AT2G13360.1); evidence: experimental, PMID 11309139. Note: The cDNA encoding the alanine : glyoxylate aminotransferase (AGT1) has been isolated from Arabidopsis thaliana. The gene was recombinant expressed in E. coli and its molecular function, the transamination of glyoxalate using the preferred donor serine confirmed. However, the enzyme could use multiple substrates. The subcellular location was found to be in peroxisomes in agreement with the deduced function in photorespiration [PMID 11309139].
   follows step 3
9. glycine + a 5,10-methylenetetrahydrofolate + H2O <=> L-serine + a tetrahydrofolate (EC 2.1.2.1; GLYOHMETRANS-RXN)
   enzyme: glycine hydroxymethyltransferase, encoded by AT4G32520.1, AT4G13930.1, AT5G26780.2, AT4G13890.1, AT1G22020.1, AT1G36370.1; evidence: computational
   enzyme: serine hydroxymethyltransferase, encoded by AT4G37930.1; evidence: author statement, computational, experimental, PMID 9232907, 16661733
   enzyme: serine hydroxymethyltransferase, gene not recorded; located in mitochondrion; evidence: experimental, PMID 15888445, 8480361, 11087421, 2201683, 1536856. Note: Serine hydroxymethyltransferase (SHMT) catalyzes the reversible conversion of 5,10-methylene-tetrahydrofolate and glycine to form serine and tetrahydrofolate. It was demonstrated that this enzyme possesses a second catalytic activity converting 5,10-methenyl-tetrahydrofolate to 5-formyl-tetrahydrofolate in the presence of glycine as shown for isolated SHMT from rabbit liver and E. coli [PMID 2201683] [PMID 1536856]. The SHMT prefers polyglutamylated substrates (Km = 40 uM) to monoglutamylated substrates (140 uM). This enzyme is thought to be the main catalyst for 5-formyl-tetrahydrofolate (5-CHO-THF) formation in plants. The role of 5-CHO-THF in the C1-metabolism still remains to be solved. 5-CHO-THF is the most stable natural folate and the only one that does not serve as a cofactor in one-carbon metabolism. Instead, 5-CHO-THF is a potent inhibitor of SHMT and most other folatedependent enzymes in vitro and thought to be regulated by 5-formyltetrahydrofolate cycloligase during photorespiration [PMID 8480361] [PMID 15888445].
   follows step 7

Genes (30): rbcL, RBCS1B, RBCS2B, RBCS3B, RBCS1A, ATMG00280, AT2G33255, PGLP2, AT5G36790, PGLP1, AGT, AN, HPR, AT1G80380, GDCH, AT2G35120, AOAT2, GGT1, SHM3, SHM1, SHM4, SHM2, EDA36, SHM6, SHM7, AT1G72190, AT1G79870, HPR3, AT2G45630, AT5G28310
